3,8,10,11-tetrahydroxy-1-methyl-12H-benzo[b]xanthen-12-one (cpd31855) in ModelSEED biochemistry

formula C18H11O6, charge -1, mass 324.289; SMILES Cc1cc([O-])cc2oc3cc4cc(=O)cc(O)c4c(O)c3c(O)c12; InChIKey ADAGTLZBYXBLBD-UHFFFAOYSA-M

Synonyms: SMA76a; pre-bikaverin

MetaCyc CPD-18208

Formed in:
- CPD-18209 <=> 3 H2O + ACP + 3,8,10,11-tetrahydroxy-1-methyl-12H-benzo[b]xanthen-12-one (rxn44447)
Consumed in:
- NADPH + O2 + H+ + 3,8,10,11-tetrahydroxy-1-methyl-12H-benzo[b]xanthen-12-one => H2O + NADP + 7-hydroxy-pre-bikaverin (rxn46731)